Reaction: H2O + 4-Methylumbelliferyl-D-glucopyranoside-beta-1,4-D-xylopyranoside <-> 4-Methylumbelliferone + D-glucopyranoside-beta-1,4-D-xylopyranose (SABIO-RK)
MetaNetX Reaction: MNXR129988

Cellvibrio japonicus: endo-1,4-beta-xylanase (EC 3.2.1.8), xyn11A (Q59674). Source: Substrate specificity in glycoside hydrolase family 10. Tyrosine 87 and leucine 314 play a pivotal role in discriminating between glucose and xylose binding in the proximal active site of Pseudomonas cellulosa xylanase 10A (PMID 10767281).
  4-Methylumbelliferyl-D-glucopyranoside-beta-1,4-D-xylopyranoside + H2O => D-glucopyranoside-beta-1,4-D-xylopyranose + 4-Methylumbelliferone; recombinant; pH 7.2, 37 °C; Km(4-Methylumbelliferyl-D-glucopyranoside-beta-1,4-D-xylopyranoside) 0.0011 ± 0.00013 M, kcat 42.68 ± 4.55 s^-1, kcat/Km(4-Methylumbelliferyl-D-glucopyranoside-beta-1,4-D-xylopyranoside) 3.88e+04 M^-1 s^-1